A pathway in Homo sapiens.

Steps of the pathway (the order is not curated; it follows the arrows of the diagram):
1. Fluoroacetaldehyde is converted to Fluoroacetic acid (catalysed by (ALDH3A2, ALDH9A1, ALDH2))
2. Fluoroacetic acid + Acetate is converted to Fluoroacetyl-CoA (catalysed by Acetyl-CoA synthetase (ACSS2))
3. Fluoroacetyl-CoA is converted to Fluorocitric acid (catalysed by Citrate synthase (CS))
4. Fluorocitric acid is converted to 4-Hydroxy-trans-aconitate (catalysed by Aconitase (ACO2))
5. 4-Hydroxy-trans-aconitate inhibits Aconitase (ACO2)
6. Citric acid is converted to Isocitric acid (catalysed by Aconitase (ACO2))

Gene products (6): ACO2, ALDH3A2, ALDH9A1, ACSS2, ALDH2, CS

Small molecules: Isocitric acid (CHEBI:30887), 4-Hydroxy-trans-aconitate (Wikidata Q76106265), Fluoroacetic acid (CHEBI:30775), Fluoroacetyl-CoA (PubChem-compound 49859653), Citric acid (CHEBI:30769), Acetate (CAS 71-50-1), Fluoroacetaldehyde (CHEBI:14272), Fluorocitric acid (CAS 357-89-1)

This is the pathway: Fluoroacetic acid toxicity
Organism: Homo sapiens. WikiPathways WP4966.
Classified as: altered metabolic pathway; altered citric acid cycle pathway; disease pathway

Pathway on fluoroacetic acid toxicity describing how it ultimately leads to disturbance of the Krebs cycle.

Linked pathways: Citric acid cycle (Krebs cycle)
Diagram labels: Aldehyde dehydrogenases
References:
- Johnson BM et al. (2020) Metabolic and Pharmaceutical Aspects of Fluorinated Compounds. J Med Chem. PMID 32182061